Target: TNFRSF4
Organism: Homo sapiens
Identifier: P43489
Protein name: Tumor necrosis factor receptor superfamily member 4

Regulation collected from pathway and interaction resources:
TNFSF4 (Tumor necrosis factor ligand superfamily member 4) activates TNFRSF4 [CellChatDB, CellPhoneDB, CellTalkDB, Cellinker, DIP, DLRP, Fantom5, Guide2Pharma, HINT, HPMR, HPRD, ICELLNET, InnateDB, KEGG, Kirouac2010, Lit-BM-17, Ramilowski2015, SIGNOR, STRING, UniProt, Wang, Wojtowicz2020, connectomeDB2020, iTALK, scConnect; PMID 12134113, 16905106, 8076595, 11239407, 9488716]
Signalling regulators without a cited paper, each activates TNFRSF4: CCL5, IL2, IL2RA, IL2RB, IL2RG [Wang]
ESR1 (Estrogen receptor) regulates transcription of TNFRSF4 [HTRIdb; PMID 18414489]
MYC (Myc proto-oncogene protein) regulates transcription of TNFRSF4 [HTRIdb; PMID 18414489]
SMARCA4 (SWI/SNF-related matrix-associated actin-dependent regulator of chromatin subfamily A member 4) regulates transcription of TNFRSF4 [PAZAR; PMID 19505939]
YY1 (Transcriptional repressor protein YY1) induces transcription of TNFRSF4 [ExTRI, NTNU.Curated; PMID 17641042]
Binding partners, no direction known: TNFRSF9 [HPRD, InnateDB; PMID 15941918]; TRAF1 [HPRD, InnateDB; PMID 15941918, 9488716]; TRAF2 [HINT, HPMR, HPRD, InnateDB, LMPID, Lit-BM-17, SPIKE; PMID 10518213, 15941918, 9418902, 16713569]; TRAF3 [HINT, HPMR, HPRD, InnateDB; PMID 15941918, 9488716, 9418902]; TRAF4 [HPRD, InnateDB; PMID 15941918]; TRAF5 [HINT, HPMR, HPRD, InnateDB; PMID 15941918, 9488716]

Intercellular roles and location: adhesion, cell adhesion, cell surface, extracellular, plasma membrane, plasma membrane transmembrane, receptor, transmembrane, transmembrane predicted